Organism: Francisella tularensis subsp. tularensis (strain WY96-3418)

Member: Phosphatidylglycerol--prolipoprotein diacylglyceryl transferase, gene lgt (FTW_0718), UniProt A4IXE9, EC 2.5.1.145
  L-cysteinyl-[prolipoprotein] + a 1,2-diacyl-sn-glycero-3-phospho-(1'-sn-glycerol) = an S-1,2-diacyl-sn-glyceryl-L-cysteinyl-[prolipoprotein] + sn-glycerol 1-phosphate + H(+) [RHEA:56712]
  Location: Cell inner membrane; Multi-pass membrane protein
  Evidence for the pathway: by sequence model

Pathway: lipoprotein biosynthesis (diacylglyceryl transfer) (protein modification) in Francisella tularensis subsp. tularensis (strain WY96-3418).
